Viridiplantae: transport reactions

Source: PlantCyc

Reactions:
- (2E,6E)-farnesyl pyrophosphate + 3 3-methylbut-3-en-1-yl pyrophosphate => all-trans-hexaprenyl pyrophosphate + 3 pyrophosphate (EC 2.5.1.83; TRANS-PENTAPRENYLTRANSFERASE-RXN)
   enzyme: all-trans-hexaprenyl diphosphate synthase [Arabidopsis thaliana], encoded by SPS1 (AT1G78510); located in endoplasmic reticulum; evidence: PMID 12437513, 15653808, 15784989. Note: The Arabidopsis thaliana SPS1 gene was shown to encode a protein with polyprenyl diphosphate synthase activity [PMID 12437513, 15653808]. This was assessed both by phenotypical complementation of the Schizosaccharomyces pombe mutant strain Δdps1 and Δdls1 (note that the recombinant protein was a 45-aminoacid mitochondrial targeting signal from Ppt1, which is known to be located in the mitochondria) and the purification and assay of a recombinant form of the protein. In the latter experiment, it was shown that the enzyme can use FPP or GGPP as substrate and catalyzes the formation of a variety of polyprenyl diphosphate products ranging from C25 (geranylgeranyl pyrophosphate) to C45 (all-trans-nonaprenyl diphosphate) (SPP) but the majority is released as SPP especially when GGPP is used as the substrate. Further enzyme characterization demonstrated that GGPP is preferred as a substrate over FPP. Arabidopsis thaliana possesses two isozymes that catalyze the same reaction. SPS2 supplies the precursor of the plastoquinone side-chain, while SPS1 contributes to the biosynthesis of the ubiquinone side-chain.
   enzyme: all-trans-hexaprenyl diphosphate synthase [Arabidopsis thaliana], encoded by SPS2 (AT1G17050); located in chloroplast; evidence: PMID 15653808, 12437513, 15784989. Note: The Arabidopsis thaliana SPS2 gene was shown to encode a protein with polyprenyl diphosphate synthase activity. This was assessed by phenotypical complementation of the Schizosaccharomyces pombe mutant strains Δdps1 and Δdls1 (note that the recombinant protein was a 45-aminoacid mitochondrial targeting signal from Ppt1, which is known to be located in the mitochondria) and the purification and assay of a recombinant form of the protein. Arabidopsis thaliana possesses two isozymes that catalyze the same reaction. SPS2 supplies the precursor of the plastoquinone side-chain, while SPS1 contributes to the biosynthesis of the ubiquinone side-chain. Characterization of the enzyme in vitro shows that SPS2 can use FPP or GGPP as substrates and catalyzes the formation of a variety of polyprenyl diphosphate products ranging from C25 (geranylgeranyl pyrophosphate) to C45 (all-trans-nonaprenyl diphosphate) (SPP) but the majority is released as SPP, especially when GGPP is used as the substrate. GGPP is the preferred substrate over FPP for SPS2 and SPS1
- K+ [out] => K+ [in] (TRANS-RXN-185)
   enzyme: calcium-activated outward-rectifying potassium channel [Arabidopsis thaliana], encoded by KCO1 (AT5G55630); evidence: PMID 9184204, 11821043. Note: A cDNA clone was isolated from Arabidopsis thaliana and the cDNA encoded a outward rectifying K+ channel (KCO1). KCO1 belongs to a new class of 'two-pore' K+ channels similar to human and yeast. KCO1 has four putative transmembrane segments and tandem calcium-binding EF-hand motifs. Knock out studies has shown that KCO1 are components of slow-vacoular ion channel.
- ATP [in] + H2O [in] + 3 H+ [in] <=> ADP [in] + phosphate [in] + 4 H+ [out] (EC 7.1.2.2; ATPSYN-RXN)
   enzyme: F1Fo ATP synthase subunit 6,mitochondrial [Chlamydomonas reinhardtii], encoded by ATP6 (CHLREDRAFT_136578). Note: subunit 6 of the mitochondrial F1F0-ATP synthase; [= yeast and bovine ATPA subunit]; part of the F0 sector MapMan: 9.9 mitochondrial electron transport / ATP synthesis.F1-ATPase  Uniprot [PMID 18045787] annotation: Q8RVB8_CHLRE FUNCTION: Key component of the proton channel; it may play a direct role in the translocation of protons across the membrane (By similarity) SUBUNIT: F-type ATPases have 2 components, CF(1) - the catalytic core - and CF(0) - the membrane proton channel. CF(1) has five subunits: alpha(3), beta(3), gamma(1), delta(1), epsilon(1). CF(0) has three main subunits: a, b and c (By similarity) SIMILARITY: Belongs to the ATPase A chain family
   enzyme: F1Fo ATP synthase subunit 9 (subunit c),isoform B [Chlamydomonas reinhardtii], encoded by ATP9B (Cre17.g731950). Note: F1Fo ATP synthase subunit 9 (subunit c),isoform B. Mitochondrial F1F0-ATP synthase, subunit c/ATP9/proteolipid. Note: ATP9A encodes a related protein also predicted to encode subunit C of an organellar F1F0-ATP synthase. ATP9A and ATP9B are adjacent on genome, and divergently transcribed MapMan: 9.9 mitochondrial electron transport / ATP synthesis.F1-ATPase
   enzyme: Transmembrane ATPase [Chlamydomonas reinhardtii], encoded by ATPvG (CHLREDRAFT_59366); located in vacuole; evidence: PMID 15998802. Note: Vacuolar H+-ATPase V1 sector, subunit G; V-ATPase G; vacuolar proton pump G subunit; found in the flagellar proteome MapMan: 34.1 transport.p- and v-ATPases ProMEX peptides
   enzyme: vacuolar H(+)-ATPase V0 sector,c/c' subunits [Chlamydomonas reinhardtii], encoded by ATPvL1 (CHLREDRAFT_134189); located in vacuole. Note: vacuolar H(+)-ATPase V0 sector,c/c' subunits, vacuolar H(+)-ATPase V0 sector, c/c' subunits, vacuolar ATP synthase 16 kDa proteolipid subunit MapMan: 34.1.1 transport.p- and v-ATPases.H+-transporting two-sector ATPase
   enzyme: H(+)-transporting two-sector ATPase. [Chlamydomonas reinhardtii], encoded by estExt_gwp_1H.C_410048 (CHLREDRAFT_131895). Note: The H+- or Na+-translocating F-type, V-type and A-type ATPase (F-ATPase) Superfamily. protons (vacuolar) MapMan: 34.1 transport.p- and v-ATPases
   enzyme: Mitochondrial F1Fo ATP synthase,delta subunit [Chlamydomonas reinhardtii], encoded by ATP4 (CHLREDRAFT_185200). Note: Mitochondrial F1Fo ATP synthase,delta subunit. Mitochondrial ATP synthase, H+ transporting, delta chain. Gene in other organisms variously named ATP4, ATPD, ATP16 [PMID 1370454, 2536736] MapMan: 9.9 mitochondrial electron transport / ATP synthesis.F1-ATPase ProMEX peptides
   enzyme: Proton-exporting ATPase [Chlamydomonas reinhardtii], encoded by gwH.9.7.1 (CHLREDRAFT_38137). Note: Proton-exporting ATPaseThe P-type ATPase (P-ATPase) Superfamily: proton MapMan: 34.1 transport.p- and v-ATPases ProMEX peptides
   enzyme: ATP synthase CF0 A subunit [Chlamydomonas reinhardtii], encoded by atpI (CHRECP062); located in thylakoid membrane; evidence: PMID 12417694. Note: ATP synthase CF0 A subunit. Key component of the proton channel; it plays a direct role in the translocation of protons across the membrane (By similarity).F-type ATPases have 2 components, CF(1) - the catalytic core - and CF(0) - the membrane proton channel. CF(1) has five subunits: alpha(3), beta(3), gamma(1), delta(1), epsilon(1). CF(0) has four main subunits: a, b, b' and c (By similarity). MapMan: 1.1.4 PS.lightreaction.photosystem II.PSII polypeptide subunits
   enzyme: H(+)-transporting two-sector ATPase. [Chlamydomonas reinhardtii], encoded by ATPvL2 (Cre12.g529100); located in vacuole. Note: Putative vacuolar proton-ATPase 16 kDa proteolipid; Vacuolar membrane ATPase,V0 sector, subunit c MapMan: 34.1.1 transport.p- and v-ATPases.H+-transporting two-sector ATPase
   enzyme: Mitochondrial ATP synthase subunit 5,OSCP subunit [Chlamydomonas reinhardtii], encoded by ATP5 (CHLREDRAFT_191596). Note: Mitochondrial ATP synthase, H+ transporting, subunit 5, Oligomycin sensitivity conferral protein (OSCP) or O subunit. Component of the peripheral stalk that links F1 and F0 domains. Homologous to the bacterial ATP synthase delta subunit (but not to the eukaryotic delta subunit of the central stalk). Gene from various eukaryotics named either ATP5 or ATPO MapMan: 9.9 mitochondrial electron transport / ATP synthesis.F1-ATPase ProMEX peptides
   enzyme: Putative assembly factor 2 for F1 component of mitochondrial ATP synthase [Chlamydomonas reinhardtii], encoded by ATP12a (CHLREDRAFT_192510). Note: Assembly factor 2 for F1 mitochondrial ATP synthase, splice variant a. Putative assembly factor 2 for the F1 component of the mitochondrial ATP synthase complex; homolog of yeast protein ATP12 (named ATPAF2 in mammals) [PMID 1826907, 11410595]. N-terminal mitochondrial targeting sequence predicted by TargetP. Splicing variant a, differing from variant b in C-terminal half MapMan: 9.9 mitochondrial electron transport / ATP synthesis.F1-ATPase
   enzyme: Probable vacuolar ATP synthase subunit H [Chlamydomonas reinhardtii], encoded by ATPvH (CHLREDRAFT_129048); located in vacuole. Note: Probable vacuolar ATP synthase subunit H, V-ATPase H subunit, Vacuolar proton pump H subunit MapMan: 34.1.1 transport.p- and v-ATPases.H+-transporting two-sector ATPase
   enzyme: ATPvF [Chlamydomonas reinhardtii], encoded by ATPvF (CHLREDRAFT_182533); located in vacuole. Note: Probable vacuolar ATP synthase subunit F; V-ATPase F subunit; Vacuolar proton pump F subunit MapMan: 34.1.1 transport.p- and v-ATPases.H+-transporting two-sector ATPase
   enzyme: ATP synthase [Chlamydomonas reinhardtii], encoded by Cre10.g461050. Note: vacuolar ATP synthase,subunit A, V-ATPase A, vacuolar proton pump alpha subunit MapMan: 34.1.1 transport.p- and v-ATPases.H+-transporting two-sector ATPase ProMEX peptides
   enzyme: ATPvE [Chlamydomonas reinhardtii], encoded by ATPvE (CHLREDRAFT_190371); located in vacuole. Note: Vacuolar ATP synthase subunit E, V-ATPase E subunit, Vacuolar proton pump E subunit MapMan: 34.1.1 transport.p- and v-ATPases.H+-transporting two-sector ATPase ProMEX peptides
   enzyme: V-type H+-transporting ATPase subunit [Chlamydomonas reinhardtii], encoded by ATPvA2 (Cre09.g402500); located in vacuole. Note: Vacuolar proton pump subunit 1; Vacuolar H+-ATPase V0 sector, subunit A MapMan: 34.1.1 transport.p- and v-ATPases.H+-transporting two-sector ATPase
   enzyme: ATP synthase CF1 beta subunit [Chlamydomonas reinhardtii], encoded by atpB (CHRECP058); located in thylakoid membrane. Note: ATP synthase CF1 beta subunit. Produces ATP from ADP in the presence of a proton gradient across the membrane. The catalytic sites are hosted primarily by the beta subunits (By similarity). F-type ATPases have 2 components, CF(1) - the catalytic core - and CF(0) - the membrane proton channel. CF(1) has five subunits: alpha(3), beta(3), gamma(1), delta(1), epsilon(1). CF(0) has four main subunits: a(1), b(1), b'(1) and c(9-12) (By similarity). MapMan: 1.1.4 PS.lightreaction.photosystem II.PSII polypeptide subunits ProMEX peptides
   enzyme: ATP synthase [Arabidopsis thaliana], encoded by ATCG00130 + ATCG00140
   enzyme: ATP synthase [Chlamydomonas reinhardtii], encoded by Cre02.g076350; located in vacuole. Note: Vacuolar ATP synthase subunit B, V-ATPase B, ATP synthase V-type alpha subunit MapMan: 34.1.1 transport.p- and v-ATPases.H+-transporting two-sector ATPase ProMEX peptides
   enzyme: ATPvD2 [Chlamydomonas reinhardtii], encoded by ATPvD2 (CHLREDRAFT_191863); located in vacuole. Note: V-ATPase D subunit; Vacuolar proton pump D subunit; Vacuolar H+-ATPase V1 sector, subunit D MapMan: 34.1.1 transport.p- and v-ATPases.H+-transporting two-sector ATPase ProMEX peptides
   enzyme: proton-transporting ATP synthase [Arabidopsis thaliana], encoded by ATCG00140, ATCG00130
   enzyme: putative vacuolar proton ATPase subunit A [Chlamydomonas reinhardtii], encoded by ATPvA3 (CHLREDRAFT_115936); located in vacuole. Note: putative vacuolar proton ATPase subunit A V0 sector, subunit A; vacuolar proton translocating ATPase subunit A (ATPvA) MapMan: 34.1 transport.p- and v-ATPases ProMEX peptides
   enzyme: Vacuolar H+ ATPase V0 sector,subunit D [Chlamydomonas reinhardtii], encoded by ATPvD1 (CHLREDRAFT_135171); located in vacuole. Note: Vacuolar H+ ATPase V0 sector, subunit D, similar to gi|12585473|sp|Q9LX65|VATH_ARATH MapMan: 34.1.1 transport.p- and v-ATPases.H+-transporting two-sector ATPase
   enzyme: F1Fo ATP synthase subunit 9 (subunit c),mitochondrial [Chlamydomonas reinhardtii], encoded by ATP9A (CHLREDRAFT_195724). Note: F1Fo ATP synthase subunit 9 (subunit c),mitochondrial. Mitochondrial F1F0-ATP synthase, subunit c/ATP9/proteolipid. Note: ATP9B encodes a related protein also predicted to encode subunit C of an organellar F1F0-ATP synthase. ATP9A and ATP9B are adjacent on genome, and divergently transcribed. MapMan: 9.9 mitochondrial electron transport / ATP synthesis.F1-ATPase
   enzyme: F1Fo ATP synthase,epsilon subunit,mitochondrial [Chlamydomonas reinhardtii], encoded by ATP15 (CHLREDRAFT_133544). Note: F1Fo ATP synthase,epsilon subunit,mitochondrial. F1F0-ATP synthase epsilon chain, polypeptide of 8.3 kDa, mitochondrial precursor; [=yeast ATP15, human ATP5E]; part of the F1 sector MapMan: 9.9 mitochondrial electron transport / ATP synthesis.F1-ATPase
   enzyme: vacuolar H+ ATPase V1 sector,subunit C [Chlamydomonas reinhardtii], encoded by ATPvC (CHLREDRAFT_187322); located in vacuole. Note: Vacuolar H+ ATPase V1 sector,subunit C MapMan: 34.1 transport.p- and v-ATPases
- K+ [out] => K+ [in] (TRANS-RXN-186)
   enzyme: K+ channel inward rectifying [Solanum tuberosum], encoded by KST1; evidence: PMID 7781596. Note: A cDNA clone was isolated from potato plants. The cDNA encoded an inward rectifying K+ channel, that mediated uptake of K+ in guard cells. In situ hybridization shows expression of KST1 in guard cells. When cRNA was injected into Xenopus oocytes, it was identified as a slow activating voltage-dependent inward rectifying K+ channel.
   enzyme: potassium channel [Arabidopsis thaliana], encoded by KAT1 (AT5G46240); evidence: PMID 8966547. Note: A cDNA clone was isolated from Arabidopsis thaliana and the gene encoded a single messenger RNA transcript from the Arabidopsis thaliana KAT1 complementary DNA. When recombinantly expressed in Xenopus oocytes, a functional hyperpolarization-activated K+ channel was expressed. The channels encoded by KAT1 are highly selective for K+ over other monovalent cations, are blocked by tetraethylammonium and barium, with typical functional characteristics, of inward-rectifying K+ channels in eukaryotic cells, showing that KAT1 encodes an inward-rectifying K+ channel.
   enzyme: potassium channel [Solanum tuberosum], encoded by SKT1; evidence: PMID 9501121. Note: A cDNA clone was isolated from epidermal fragments of leaves of Solanum tuberosum. The cDNA was recombinantly expressed baculo-virus infected insect cells. The cDNA encoded an inwardly rectifying K+ channel SKT1. SKT1 currents are reversibly activated by a shift in external pH from 6.6 to 5.5
   enzyme: potassium channel [Arabidopsis thaliana], encoded by AKT1 (AT2G26650); evidence: PMID 8555458. Note: A cDNA clone was isolated from Arabidopsis thaliana, The cDNA encoded a voltage-gated inward rectifying K+ channel. Southern hybridization indicated that only one gene copy is present in the Arabidopsis genome. This gene has a highly conserved domain in the C-terminal region.
- Fe3+ [out] => Fe3+ [in] (TRANS-RXN4LZ-45)
   enzyme: a ferric transporter [Chlamydomonas reinhardtii], encoded by FTR1 (Cre03.g192050.t1.1); located in plasma membrane (sensu Viridiplantae); evidence: PMID 17932292, 17660359, 12455693. Note: Iron permease, membrane protein, a putative ferric transporter MapMan: 34.12 transport.metal TC: 9.A.10
- 2 Fe2+ [out] => 2 Fe2+ [in] (TRANS-RXN4LZ-0)
   enzyme: iron regulated transporter [Chlamydomonas reinhardtii], encoded by IRT1 (CHLREDRAFT_196755); evidence: PMID 17932292, 17660359. Note: IRT1 belongs to the ZIP family transporter and is candidate for a ferrous transporter.
   enzyme: iron regulated reductase [Chlamydomonas reinhardtii], encoded by IRT2 (CHLREDRAFT_196635); evidence: PMID 17932292, 17660359. Note: IRT2 belongs to the ZIP family transporter and is candidate for a ferrous transporter, related to bacterial zupT homologs; physically linked to IRT1; (CrZIP10); [PMID 15710683, 16766055] MapMan: 34.12 transport.metal
- L-arginine [out] => L-arginine [in] (TRANS-RXN4LZ-7008)
   enzyme: Arginine transporter [Chlamydomonas reinhardtii], gene not recorded (protein Arginine Transporter); located in plasma membrane (sensu Viridiplantae); evidence: PMID 16660335. Note: Arginine specific transporter system (yet not characterized)
- ATP [in] + H2O [in] + Mn2+ [out] => ADP [in] + phosphate [in] + H+ [in] + Mn2+ [in] (EC 7.2.2.5; 3.6.3.35-RXN)
   enzyme: manganese-transporting ATPase [Arabidopsis thaliana], encoded by AT1G10130
- sulfate [out] + ATP [in] + H2O [in] <=> sulfate [in] + ADP [in] + phosphate [in] (EC 3.6.3.25; TRANS-RXN4LZ-6845)
   enzyme: chloroplast sulfate permease [Chlamydomonas reinhardtii], gene not recorded (protein Chloroplast sulfate transporter); evidence: PMID 16307303, 15278455, 12883888. Note: A putative ABC-type chloroplast envelope-localized sulfate transporter. Four genes are encoding the proteins of this holocomplex, two are coding for chloroplast envelope-targeted transmembrane proteins (SulP1 and SulP2), a chloroplast stroma-targeted ATP-binding protein (CysA1, formerly Sabc) and a substrate (sulfate)-binding protein (SBP) that is localized on the cytosolic side of the chloroplast envelope.The proposed holocomplex consist of a SulP1-SulP2 heterodimer, flanked by the CysA1 and SBP proteins.
- (S)-malate [out] + L-glutamate [in] => (S)-malate [in] + L-glutamate [out] (TRANS-RXN4LZ-7054)
   enzyme: malate/glutamate transporter [Chlamydomonas reinhardtii], encoded by LCI20 (CHLREDRAFT_205915); evidence: PMID 7873543, 15235119. Note: 2-oxoglutarate/malate translocatorpossibly chloroplast-located transporter, homologous to AtDCT1/2. Low-CO2 Inducible gene revealed by cDNA array analyses; regulated by CCM1; conserved in green lineage TCDB: 2.A.29.2.1 MapMan: 34.99 transport.misc
- maltose [in] => maltose [out] (TRANS-RXN4LZ-4)
   enzyme: Maltose transporter [Chlamydomonas reinhardtii], encoded by MEX1 (CHLREDRAFT_205893); evidence: PMID 17932292, 14704427. Note: Conserved expressed protein related to maltose exporter; maltose excess protein MEX MapMan: 2.2.2.6 major CHO metabolism.degradation.starch.transporter MapMan: 34.8 transport.metabolite transporters at the envelope membrane
- H+ [in] + ATP [in] + H2O [in] => 2 H+ [out] + ADP [in] + phosphate [in] (EC 7.1.2.1; 3.6.3.6-RXN)
   enzyme: vacuolar H+-ATPase [Nepenthes alata], encoded by VHA1; evidence: PMID 11525511. Note: A proton pump cDNA clone was isolated and recombinantly expressed from the pitcher plant fluids. Total RNA was isolated from the lower part of the pitchers by hot-borate method. The RNA was incubated with DNAase and reverse transcribed. The cloned cDNAs of proton pumps PHA3, VHA1 and VHP1 were used as probes in Northern hybridization analysis. Expression analysis was done with freshly harvest and fixed pitchers and assay with antibodies. The proton pump, VHA1 is a vacuolar H+ ATPase.
   enzyme: plasma membrane H+-ATPase [Nepenthes alata], encoded by PHA3; evidence: PMID 11525511. Note: A proton pump cDNA clone was isolated and recombinantly expressed from the pitcher plant fluids. Total RNA was isolated from the lower part of the pitchers by hot-borate method. The RNA was incubated with DNAase and reverse transcribed. The cloned cDNAs of proton pumps PHA3, VHA1 and VHP1 were used as probes in Northern hybridization analysis. Expression analysis was done with freshly harvestd and fixed pitchers and assayed with antibodies. The proton pump PHA1 was 91% identitical to LHA2, the PM H+ ATPase from Tomato.
   enzyme: vacuolar H+-PPase [Nepenthes alata], encoded by VHP1; evidence: PMID 11525511. Note: A proton pump cDNA clone was isolated and recombinantly expressed from the pitcher plant fluids. Total RNA was isolated from the lower part of the pitchers by hot-borate method. The RNA was incubated with DNAase and reverse transcribed. The cloned cDNAs of proton pumps PHA3, VHA1 and VHP1 were used as probes in Northern hybridization analysis. Expression analysis was done with freshly harvested and fixed pitchers and assayed with antibodies. The proton pump, VHP1 is a vacuolar H+ ATPase.
- K+ [out] => K+ [in] (TRANS-RXN-187)
   enzyme: stelar K+ outward rectifying channel [Arabidopsis thaliana], encoded by SKOR (AT3G02850); evidence: PMID 10682858. Note: A cDNA clone was isolated from Arabidopsis thaliana and the cDNA encoded a Shaker-like outward channel called SKOR a K+ channel. It has a cyclic nucteotide binding domain, expression in Xenopus oocytes showed its outward rectifying properties. The expression of SKOR is restricted to thr root stelar tissues and the expression is strongly inhibited by the ABA as is true of the hypothesis that control of K+ translocation toward shoots is part of the plant response to stress.
- (2E,6E)-farnesyl pyrophosphate + 4 3-methylbut-3-en-1-yl pyrophosphate => all-trans-heptaprenyl pyrophosphate + 4 pyrophosphate (EC 2.5.1.30; TRANS-HEXAPRENYLTRANSTRANSFERASE-RXN)
   enzyme: all-trans-heptaprenyl diphosphate synthase [Arabidopsis thaliana], encoded by SPS1 (AT1G78510); located in endoplasmic reticulum; evidence: PMID 12437513, 15653808, 15784989. Note: The Arabidopsis thaliana SPS1 gene was shown to encode a protein with polyprenyl diphosphate synthase activity [PMID 12437513, 15653808]. This was assessed both by phenotypical complementation of the Schizosaccharomyces pombe mutant strain Δdps1 and Δdls1 (note that the recombinant protein was a 45-aminoacid mitochondrial targeting signal from Ppt1, which is known to be located in the mitochondria) and the purification and assay of a recombinant form of the protein. In the latter experiment, it was shown that the enzyme can use FPP or GGPP as substrate and catalyzes the formation of a variety of polyprenyl diphosphate products ranging from C25 (geranylgeranyl pyrophosphate) to C45 (all-trans-nonaprenyl diphosphate) (SPP) but the majority is released as SPP especially when GGPP is used as the substrate. Further enzyme characterization demonstrated that GGPP is preferred as a substrate over FPP. Arabidopsis thaliana possesses two isozymes that catalyze the same reaction. SPS2 supplies the precursor of the plastoquinone side-chain, while SPS1 contributes to the biosynthesis of the ubiquinone side-chain.
   enzyme: heptaprenyl diphosphate synthase [Arabidopsis thaliana], encoded by AT5G58780; evidence: PMID 22883514. Note: In addition to dolichols as glycosyl carrier lipids, seed plants have abundant polyprenols. However, the physiological significance of these polyprenols has not been elucidated because of limited information regarding cis-prenyltransferases (cPTs) which catalyze the formation of the structural backbone of Z,E-mixed polyisoprenoids. In the comprehensive identification and characterization of cPT homologues from Arabidopsis thaliana, AtHEPS was identified as a novel cis,trans-mixed heptaprenyl diphosphate synthase. AtHEPS heterologously expressed in Escherichia coli catalyzed the formation of C(35) polyisoprenoid as a major product, independent of the chain lengths of all-trans allylic primer substrates. Kinetic analyses revealed that farnesyl diphosphate was the most favorable for AtHEPS among the allylic substrates tested suggesting that AtHEPS was responsible for the formation of C(35) betulaprenol. AtHEPS partially suppressed the phenotypes of a yeast cPT mutant deficient in the biosynthesis of dolichols. Moreover, in A. thaliana cells, subcellular localization of AtHEPS on the endoplasmic reticulum was shown by using green fluorescent protein fused proteins. However, a cold-stress-inducible expression of AtHEPS suggested that AtHEPS and its product might function in response to abiotic stresses rather than in cell maintenance as a glycosyl carrier lipid on the endoplasmic reticulum.
   enzyme: all-trans-heptaprenyl diphosphate synthase [Arabidopsis thaliana], encoded by SPS2 (AT1G17050); located in chloroplast; evidence: PMID 15653808, 12437513, 15784989. Note: The Arabidopsis thaliana SPS2 gene was shown to encode a protein with polyprenyl diphosphate synthase activity. This was assessed by phenotypical complementation of the Schizosaccharomyces pombe mutant strains Δdps1 and Δdls1 (note that the recombinant protein was a 45-aminoacid mitochondrial targeting signal from Ppt1, which is known to be located in the mitochondria) and the purification and assay of a recombinant form of the protein. Arabidopsis thaliana possesses two isozymes that catalyze the same reaction. SPS2 supplies the precursor of the plastoquinone side-chain, while SPS1 contributes to the biosynthesis of the ubiquinone side-chain. Characterization of the enzyme in vitro shows that SPS2 can use FPP or GGPP as substrates and catalyzes the formation of a variety of polyprenyl diphosphate products ranging from C25 (geranylgeranyl pyrophosphate) to C45 (all-trans-nonaprenyl diphosphate) (SPP) but the majority is released as SPP, especially when GGPP is used as the substrate. GGPP is the preferred substrate over FPP for SPS2 and SPS1
- K+ [in] => K+ [out] (TRANS-RXN-190)
   enzyme: potassium transporter [Oryza sativa], encoded by OsHAK7; evidence: PMID 12376644. Note: A cDNA clone was isolated from rice Oryza sativa seedlings. The cDNA was cloned in yeast mutant as well as E.coli. The recombinantly expressed protein was shown to be a K+ transporter. The protein was localized in plasma membrane.
   enzyme: potassium transporter [Oryza sativa], encoded by OsHAK1; evidence: PMID 12376644. Note: A cDNA clone was isolated from rice Oryza sativa seedlings, when cloned into yeast and E.coli, the recombinant expression of these proteins was functionally characterized as K+ transporters. This gene is called OsHAK1. It is localized to plasma membrane and shown to be a high affinity transporter of K+
   enzyme: potassium transporter [Oryza sativa], encoded by OsHAK10; evidence: PMID 12376644. Note: A cDNA clone was isolated from rice Oryza sativa seedlings. The cDNA was cloned into yeast as well as E.coli, the recombinant protein was expressed and was shown to be a K+ transporter. It was also shown that OsHAK10 localizes in the tonoplast of the onion epidermal cells unlike OsHAK1 which is localized in plasma membrane.
   enzyme: potassium transporter [Arabidopsis thaliana], encoded by KUP1 (AT2G30070); evidence: PMID 12376644. Note: A cDNA clone was isolated from EST database of Arabidopsis thaliana, by complementation test with K+ uptake deficient Yeast, similarly in E.coli mutants. Followed by expression in Xenopus oocytes and transgenic Arabidopsis. This gene called KUP1 was shown to be high-affinity K+ uptake transporter in vivo. This gene is part of big gene family that encodes a family of K+ transporters.
- ATP [in] + a xenobiotic [in] + H2O [in] => ADP [in] + phosphate [in] + a xenobiotic [out] (EC 7.6.2.2; 3.6.3.44-RXN)
   enzyme: xenobiotic-transporting ATPase [Arabidopsis thaliana], encoded by AT1G30400, AT2G47000
